MacDonald2011_GeneticMetabolicDeterminants_BuchnereAphidicola (BioModels MODEL1012300000): genome-scale metabolic model of Buchnera aphidicola
Publication: PMID 21392141
This model is from the article:
Genetic and metabolic determinants of nutritional phenotype in an insect-bacterial symbiosis.
MacDonald SJ, Thomas GH, Douglas AE. Mol Ecol. 2011 May;20(10):2073-84. 21392141 ,
The pervasive influence of resident microorganisms on the phenotype of their hosts is exemplified by the intracellular bacterium Buchnera aphidicola, which provides its aphid partner with essential amino acids (EAAs). We investigated variation in the dietary requirement for EAAs among four pea aphid (Acyrthosiphon pisum) clones. Buchnera-derived nitrogen contributed to the synthesis of all EAAs for which aphid clones required a dietary supply, and to none of the EAAs for which all four clones had no dietary requirement, suggesting that low total dietary nitrogen may select for reduced synthesis of certain EAAs in some aphid clones. The sequenced Buchnera genomes showed that the EAA nutritional phenotype (i.e. the profile of dietary EAAs required by the aphid) cannot be attributed to sequence variation of Buchnera genes coding EAA biosynthetic enzymes. Metabolic modelling by flux balance analysis demonstrated that EAA output from Buchnera can be determined precisely by the flux of host metabolic precursors to Buchnera. Specifically, the four EAA nutritional phenotypes could be reproduced by metabolic models with unique profiles of host inputs, dominated by variation in supply of aspartate, homocysteine and glutamate. This suggests that the nutritional phenotype of the symbiosis is determined principally by host metabolism and transporter genes that regulate nutrient supply to Buchnera. Intraspecific variation in the nutritional phenotype of symbioses is expected to mediate par

The model has 261 reactions, 255 metabolites and 0 genes. Metabolites by compartment: _c_ 250, _p_ 5.

Subsystems (reactions, genes):
- Reactions with no subsystem: 200, 0
- Exchange and demand reactions: 53, 0
- Transport reactions: 8, 0

Biomass reaction biomass reaction: 0.001 ribflv [_c_] + 5e-05 ACP [_c_] + 5e-05 udcpdp [_c_] + 5e-05 thf [_c_] + 5e-05 fmnh2 [_c_] + 0.00645 clpn_EC [_c_] + 5e-05 pnto-R [_c_] + 5e-05 gthrd [_c_] + 5e-05 thmpp [_c_] + 5e-05 sheme [_c_] + 5e-05 btn [_c_] + 5e-05 hemeO [_c_] + 0.203 gtp [_c_] + 0.126 ctp [_c_] + 0.136 utp [_c_] + 0.0276 murein5p5p [_p_] + 0.013297 dctp [_c_] + 0.332 phpyr [_c_] + 0.468 3mop [_c_] + 0.115384 his-L [_c_] + 0.571929 lys-L [_c_] + 0.239 met-L [_c_] + 0.807547 4mop [_c_] + 0.364935 arg-L [_c_] + 0.482 thr-L [_c_] + 0.069 trp-L [_c_] + 0.60909 3mob [_c_] + 0.087 cys-L [_c_] + 0.582 gly [_c_] + 0.05 spmd [_c_] + 1e-05 fad [_c_] + 0.013297 dgtp [_c_] + 0.036803 dttp [_c_] + 0.036803 datp [_c_] + 45.7318 atp [_c_] + 0.001 amp [_c_] + 0.00215 nad [_c_] + 5e-05 nadh [_c_] + 0.00013 nadp [_c_] + 0.0004 nadph [_c_] + 6e-06 coa [_c_] + 5e-05 accoa [_c_] + 3e-06 succoa [_c_] => 45.5628 pi [_c_] + 0.7302 ppi [_c_] + 0.33333 Biomass [_c_] + 45.5608 adp [_c_]